EC 4.1.2.26: phenylserine aldolase (BRENDA)
Reaction: L-threo-3-phenylserine = glycine + benzaldehyde
Class: Lyases > Carbon-carbon lyases > Aldehyde-lyases
Synonyms: 5-dehydro-2-deoxy-D-gluconate-6-phosphate malonate-semialdehyde-lyase, aldolase, phenylserine
BRENDA pathways: threonine metabolism
KEGG pathways: Biosynthesis of secondary metabolites; Glycine, serine and threonine metabolism; Microbial metabolism in diverse environments
MetaCyc pathways: L-threonine degradation IV; glycine biosynthesis IV

Bruns, F.H.; Fiedler, L. Enzymatic cleavage and synthesis of L-threo-beta-phenylserine and L-erythro-beta-phenylserine (1958), Nature, 181, 1533-1534.
Organisms: Bos taurus, Cavia porcellus, Homo sapiens, Mus musculus, Ovis aries, Rattus norvegicus, Sus scrofa
Protein: cow [Bos taurus]
Substrates and products: L-threo-3-phenylserine -> glycine + benzaldehyde (r) [Ovis aries]; L-threo-3-phenylserine -> glycine + benzaldehyde (no activity with D-threo-3-phenylserine) [Ovis aries]
Cofactors: pyridoxal 5'-phosphate (coenzyme) [Ovis aries]
Inhibitors (-): hydroxylamine [Ovis aries]; p-chloromercuribenzoate [Ovis aries]; phosphate [Ovis aries]
Source tissue: kidney [Cavia porcellus, Mus musculus, Homo sapiens, Rattus norvegicus, Sus scrofa, Bos taurus, Ovis aries]; liver [Cavia porcellus, Mus musculus, Homo sapiens, Rattus norvegicus, Sus scrofa, Bos taurus, Ovis aries]; not: skeletal muscle, heart muscle, brain spleen, adrenals, red cells, plasma, serum [Cavia porcellus, Mus musculus, Homo sapiens, Rattus norvegicus, Sus scrofa, Bos taurus, Ovis aries]
pH optimum: 7.6 [Ovis aries]
Temperature optimum: 55 °C [Ovis aries]

Misono, H.; Maeda, H.; Tuda, K.; Ueshima, S.; Miyazaki, N.; Nagata, S. Characterization of an inducible phenylserine aldolase from Pseudomonas putida 24-1 (2005), Appl. Environ. Microbiol., 71, 4602-4609.
Organisms: Pseudomonas putida, Pseudomonas putida 24. Jan
Protein: psald (Q59IT3) (strain 24-1) [Pseudomonas putida, Pseudomonas putida 24. Jan]
Natural substrates and products: inducible enzyme [Pseudomonas putida, Pseudomonas putida 24. Jan]
Substrates and products: glycine + benzaldehyde <=> L-threo-3-phenylserine + L-erythro-3-phenylserine [Pseudomonas putida, Pseudomonas putida 24. Jan]; L-allo-Thr -> glycine + acetaldehyde [Pseudomonas putida]; L-erythro-3-phenylserine <=> glycine + benzaldehyde (no activity with D-erythro-3-phenylserine) [Pseudomonas putida]; L-Thr -> glycine + acetaldehyde [Pseudomonas putida, Pseudomonas putida 24. Jan]; L-threo-3-phenylserine <=> glycine + benzaldehyde (no activity with D-threo-3-phenylserine) [Pseudomonas putida, Pseudomonas putida 24. Jan]; no activity with D-Ser, L-Ser, D-Thr, D-allo-Thr, DL-3-hydroxyphenylethylamine, DL-2-amino-3-phenyl-n-butanoate, L-3-phenyllactate, DL-homoserine, D-glucosaminate, D-mannosamine, D-glucosamine, or D-galactosamine [Pseudomonas putida, Pseudomonas putida 24. Jan]
Cofactors: pyridoxal 5'-phosphate (0.7 mol of pyridoxal 5'-phosphate per mol of subunit, K213 of the enzyme probably forms a Schiff base with pyridoxal 5'-phosphate) [Pseudomonas putida]
Inhibitors (-): 3-(ethylamino)phenol (competitive against DL-threo-3-phenylserine) [Pseudomonas putida]; D-cycloserine (1 mM, 98% inhibition) [Pseudomonas putida]; DL-3-hydroxy-n-butyrate (20 mM, 30% inhibition) [Pseudomonas putida]; DL-3-hydroxynorvaline (20 mM, 49% inhibition) [Pseudomonas putida]; DL-3-hydroxyphenylethylamine (20 mM, 79% inhibition) [Pseudomonas putida]; hydroxylamine (1 mM, 97% inhibition) [Pseudomonas putida]; L-3-phenyllactate (10 mM, 39% inhibition) [Pseudomonas putida]; phenylhydrazine (1 mM, 52% inhibition) [Pseudomonas putida]; Semicarbazide (1 mM, 97% inhibition) [Pseudomonas putida]
Ki: 4.1 mM for 3-(ethylamino)phenol [Pseudomonas putida]
KM: 1.3 mM for L-threo-3-phenylserine (pH 8.5, 30°C) [Pseudomonas putida]; 4.6 mM for L-erythro-3-phenylserine (pH 8.5, 30°C) [Pseudomonas putida]; 22 mM for L-allo-Thr (pH 8.5, 30°C) [Pseudomonas putida]; 29 mM for L-Thr (pH 8.5, 30°C) [Pseudomonas putida]
kcat: 580 s-1 for L-Thr (pH 8.5, 30°C) [Pseudomonas putida]; 1300 s-1 for L-allo-Thr (pH 8.5, 30°C) [Pseudomonas putida]; 2300 s-1 for L-threo-3-phenylserine (pH 8.5, 30°C) [Pseudomonas putida]; 7900 s-1 for L-erythro-3-phenylserine (pH 8.5, 30°C) [Pseudomonas putida]
Specific activity: 4.3 µmol/min/mg (reaction with glycine and benzaldehyde) [Pseudomonas putida]; 300 µmol/min/mg (cleavage of L-threo-3-phenylserine) [Pseudomonas putida]
Variants: K213Q (loss of activity, disappearance of absorption maximum at 420 nm) [Pseudomonas putida]
Subunits: hexamer (6 * 38000, SDS-PAGE) [Pseudomonas putida]; hexamer (6 * 37400, calculation from nucleotide sequence) [Pseudomonas putida]
Molecular weight: 37400 Da (6 * 37400, calculation from nucleotide sequence) [Pseudomonas putida]; 38000 Da (6 * 38000, SDS-PAGE) [Pseudomonas putida]; 210000 Da (gel filtration) [Pseudomonas putida]
pH optimum: 7.5 (reaction with glycine and benzyldehyde) [Pseudomonas putida]; 8.5 (reaction with L-threo-3-phenylserine) [Pseudomonas putida]
pH stability: 6.5-9.5 (30°C, 10 min, stable) [Pseudomonas putida]
Storage: -20°C, pH 7.2, 10 mM TES buffer, 0.01% 2-mercaptoethanol, 0.05 mM pyridoxal 5'-phosphate, 30% glycerol, stable for several months [Pseudomonas putida]
Cloning: overexpression in Escherichia coli [Pseudomonas putida]
Purification: recombinant [Pseudomonas putida]

Giger, L.; Toscano, M.; Bouzon, M.; Marlière, P.; Hilvert, D. A novel genetic selection system for PLP-dependent threonine aldolases (2012), Tetrahedron, 68, 7549-7557.
Organisms: Caulobacter vibrioides, Caulobacter vibrioides CB15
Protein: CC_3093 (Q9A3V8) (enzyme is a low-specificity L-threonine aldolase, EC 4.1.2.48, and additionally cleaves L-threo-phenylserine) [Caulobacter vibrioides, Caulobacter vibrioides CB15]
Substrates and products: L-threo-phenylserine -> glycine + benzaldehyde [Caulobacter vibrioides, Caulobacter vibrioides CB15]; enzyme is a low-specificity L-threonine aldolase, EC 4.1.2.48, and additionally cleaves L-threo-phenylserine [Caulobacter vibrioides, Caulobacter vibrioides CB15]
KM: 0.035 mM for L-threo-phenylserine (wild-type, pH 8.0, 30°C) [Caulobacter vibrioides]; 0.065 mM for L-threo-phenylserine (mutant D95N/E96S, pH 8.0, 30°C) [Caulobacter vibrioides]; 0.071 mM for L-threo-phenylserine (mutant D95G/E96G, pH 8.0, 30°C) [Caulobacter vibrioides]; 0.17 mM for L-threo-phenylserine (mutant D95C, pH 8.0, 30°C) [Caulobacter vibrioides]; 0.19 mM for L-threo-phenylserine (mutant D95L, pH 8.0, 30°C) [Caulobacter vibrioides]; 0.24 mM for L-threo-phenylserine (mutant D176E, pH 8.0, 30°C) [Caulobacter vibrioides]; 0.31 mM for L-threo-phenylserine (mutant D95Y, pH 8.0, 30°C) [Caulobacter vibrioides]; 0.58 mM for L-threo-phenylserine (mutant D95M, pH 8.0, 30°C) [Caulobacter vibrioides]; 0.78 mM for L-threo-phenylserine (mutant D95W, pH 8.0, 30°C) [Caulobacter vibrioides]; 2.8 mM for L-threo-phenylserine (mutant D95Y/E96T, pH 8.0, 30°C) [Caulobacter vibrioides]
kcat: 0.1 s-1 for L-threo-phenylserine (mutant D176E, pH 8.0, 30°C) [Caulobacter vibrioides]; 0.78 s-1 for L-threo-phenylserine (mutant D95W, pH 8.0, 30°C) [Caulobacter vibrioides]; 2.8 s-1 for L-threo-phenylserine (mutant D95Y/E96T, pH 8.0, 30°C) [Caulobacter vibrioides]; 5.5 s-1 for L-threo-phenylserine (mutant D95N/E96S, pH 8.0, 30°C) [Caulobacter vibrioides]; 6.8 s-1 for L-threo-phenylserine (mutant D95G/E96G, pH 8.0, 30°C) [Caulobacter vibrioides]; 14 s-1 for L-threo-phenylserine (mutant D95Y, pH 8.0, 30°C) [Caulobacter vibrioides]; 21 s-1 for L-threo-phenylserine (mutant D95M, pH 8.0, 30°C) [Caulobacter vibrioides]; 22 s-1 for L-threo-phenylserine (mutant D95C, pH 8.0, 30°C) [Caulobacter vibrioides]; 23 s-1 for L-threo-phenylserine (mutant D95L, pH 8.0, 30°C) [Caulobacter vibrioides]; 67.4 s-1 for L-threo-phenylserine (wild-type, pH 8.0, 30°C) [Caulobacter vibrioides]
kcat/KM: 0.42 mM-1 s-1 for L-threo-phenylserine (mutant D176E, pH 8.0, 30°C) [Caulobacter vibrioides]; 22 mM-1 s-1 for L-threo-phenylserine (mutant D95W, pH 8.0, 30°C) [Caulobacter vibrioides]; 36 mM-1 s-1 for L-threo-phenylserine (mutant D95M, pH 8.0, 30°C) [Caulobacter vibrioides]; 45 mM-1 s-1 for L-threo-phenylserine (mutant D95Y, pH 8.0, 30°C) [Caulobacter vibrioides]; 85 mM-1 s-1 for L-threo-phenylserine (mutant D95N/E96S, pH 8.0, 30°C) [Caulobacter vibrioides]; 96 mM-1 s-1 for L-threo-phenylserine (mutant D95G/E96G, pH 8.0, 30°C) [Caulobacter vibrioides]; 100 mM-1 s-1 for L-threo-phenylserine (mutant D95Y/E96T, pH 8.0, 30°C) [Caulobacter vibrioides]; 120 mM-1 s-1 for L-threo-phenylserine (mutant D95L, pH 8.0, 30°C) [Caulobacter vibrioides]; 130 mM-1 s-1 for L-threo-phenylserine (mutant D95C, pH 8.0, 30°C) [Caulobacter vibrioides]; 1900 mM-1 s-1 for L-threo-phenylserine (wild-type, pH 8.0, 30°C) [Caulobacter vibrioides]